Published model iRS605_fixed: Glycolysis / Gluconeogenesis
Organism: an organism that the file does not name
19 reactions.
The model file names no subsystems; reactions are grouped by the subsystem or pathway that their identifiers have in BiGG, VMH, KEGG or MetaCyc, so a group may be only a fragment of its pathway.

1. alcohol dehydrogenase (ethanol, NADP) (ALCD2y), EC 1.1.1.1, 1.1.1.184, 1.1.1.2
   Ethanol + Nicotinamide adenine dinucleotide phosphate <-> Acetaldehyde + H+ + Nicotinamide adenine dinucleotide phosphate - reduced  (cytosol)

2. hexokinase (D-glucose:ATP) (HEX1), EC 2.7.1.1, 2.7.1.2
   ATP + D-Glucose -> ADP + D-Glucose 6-phosphate + H+  (cytosol)

3. glucose-6-phosphate isomerase (PGI), EC 5.3.1.9
   D-Glucose 6-phosphate <-> D-Fructose 6-phosphate  (cytosol)

4. fructose 6-phosphate aldolase (F6PA), EC 4.1.2
   D-Fructose 6-phosphate <-> Dihydroxyacetone + Glyceraldehyde 3-phosphate  (cytosol)

5. fructose-bisphosphate aldolase (FBA), EC 4.1.2.13
   D-Fructose 1,6-bisphosphate <-> Dihydroxyacetone phosphate + Glyceraldehyde 3-phosphate  (cytosol)

6. triose-phosphate isomerase (TPI), EC 5.3.1.1
   Dihydroxyacetone phosphate <-> Glyceraldehyde 3-phosphate  (cytosol)

7. glyceraldehyde-3-phosphate dehydrogenase (NAD) (GAPD), EC 1.2.1.12, 1.2.1.59
   Glyceraldehyde 3-phosphate + Nicotinamide adenine dinucleotide + Phosphate <-> 3-Phospho-D-glyceroyl phosphate + H+ + Nicotinamide adenine dinucleotide - reduced  (cytosol)

8. glyceraldehyde-3-phosphate dehydrogenase (phosphorylating) (GAPD_NADP)
   3-Phospho-D-glyceroyl phosphate + H+ + Nicotinamide adenine dinucleotide phosphate - reduced -> Glyceraldehyde 3-phosphate + Nicotinamide adenine dinucleotide phosphate + Phosphate  (cytosol)

9. phosphoglycerate kinase (PGK), EC 2.7.2.3
   3-Phospho-D-glyceroyl phosphate + ADP <-> 3-Phospho-D-glycerate + ATP  (cytosol)

10. phosphoglycerate mutase (PGM), EC 5.4.2.1, 5.4.2.11, 5.4.2.12
   3-Phospho-D-glycerate <-> D-Glycerate 2-phosphate  (cytosol)

11. enolase (ENO), EC 4.2.1.11
   D-Glycerate 2-phosphate <-> H2O + Phosphoenolpyruvate  (cytosol)

12. pyruvate kinase (PYK), EC 2.7.1.40
   ADP + H+ + Phosphoenolpyruvate -> ATP + Pyruvate  (cytosol)

13. pyruvate dehydrogenase (PDH), EC 1.2.1, 1.2.1.51, 1.2.4.1
   Coenzyme A + Nicotinamide adenine dinucleotide + Pyruvate -> Acetyl-CoA + CO2 + Nicotinamide adenine dinucleotide - reduced  (cytosol)

14. phosphoenolpyruvate synthase (PPS), EC 2.7.9.2
   ATP + H2O + Pyruvate -> AMP + 2 H+ + Phosphoenolpyruvate + Phosphate  (cytosol)

15. phosphofructokinase (PFK), EC 2.7.1.11
   ATP + D-Fructose 6-phosphate -> ADP + D-Fructose 1,6-bisphosphate + H+  (cytosol)

16. fructose-bisphosphatase (FBP), EC 3.1.3.11
   D-Fructose 1,6-bisphosphate + H2O -> D-Fructose 6-phosphate + Phosphate  (cytosol)

17. glycogen phosphorylase (GLCP)
   Glycogen C6H10O5 + Phosphate -> D-Glucose 1-phosphate  (cytosol)

18. glucose-1-phosphate adenylyltransferase (GLGC), EC 2.7.7.27
   ATP + D-Glucose 1-phosphate + H+ -> ADPglucose + Diphosphate  (cytosol)

19. glycogen synthase (ADPGlc) (GLCS1), EC 2.4.1.21
   ADPglucose -> ADP + Glycogen C6H10O5 + H+  (cytosol)